# TRIM33
Type: protein
Organism: Homo sapiens
Identifier: Q9UPN9
Protein name: E3 ubiquitin-protein ligase TRIM33

Curated causal relations that act on it:
- Ub:E2 (complex: E2 conjugating enzyme, Ubiquitin) up-regulates the activity of TRIM33 by ubiquitination.
  Evidence (PMID 34199813; Homo sapiens): The ubiquitination process is mediated sequentially by three classes of enzymes consisting of a Ub-activating enzyme E1, a Ub-conjugating enzyme E2, and a Ub ligase E3. Ub is first activated by E1 in an adenosine 5′-triphosphate (ATP)-dependent manner t